# FBXL12
Organism: Homo sapiens

Complexes listed under this subunit:
- HT_DM_Cluster70: LCMT2, RDH16, CASP3, CASP7, CASP6, BDH1, AMIGO1, SDR9C7, DHRS9, FBXL12, LCMT1, COQ6 [Compleat; PMID 22036573]